Causal activity model. Organism: Mus musculus.

1. activity of Gprin3 [mutant phenotype: PMID 31363062]
   is causally upstream of or within excitatory chemical synaptic transmission [mutant phenotype: PMID 31363062]

2. activity of Gprin3 [mutant phenotype: PMID 31363062]
   is causally upstream of or within neuronal action potential [mutant phenotype: PMID 31363062]

3. activity of Gprin3 [mutant phenotype: PMID 31363062]
   is causally upstream of or within cell morphogenesis involved in neuron differentiation [mutant phenotype: PMID 31363062]

4. activity of Gprin3 [mutant phenotype: PMID 31363062]
   is causally upstream of or within behavior [mutant phenotype: PMID 31363062]

5. activity of Gprin3 [direct assay: PMID 31363062]
   occurs in: corpus striatum [PMID 31363062]

6. activity of Gprin3 [direct assay: PMID 31363062]
   occurs in: neuron [PMID 31363062]

7. activity of Gprin3 [mutant phenotype: PMID 31363062]
   is causally upstream of or within response to cocaine [mutant phenotype: PMID 31363062]

8. activity of Gprin3 [mutant phenotype: PMID 31363062]
   is causally upstream of or within locomotory behavior [mutant phenotype: PMID 31363062]

9. activity of Gprin3 [mutant phenotype: PMID 31363062]
   is causally upstream of or within step 10 (vitamin D receptor signaling pathway) [mutant phenotype: PMID 31363062]

10. vitamin D receptor signaling pathway
   occurs in: corpus striatum [PMID 31363062]

Gene products: Gprin3

Model: Gprin3 mouse PMID:31363062